The Goadsporin Immunity Protein, GodI (GodI) Family (TC 9.B.76)
============================================================

Transporter Classification Database family. Class 9: Incompletely Characterized Transport Systems; subclass 9.B: Putative transport proteins.

The GodI protein of Streptomyces sp. TP-A0584 confers immunity to goadsporin (Onaka et al., 2005). The mechanism of action is not known, but it shows extensive sequence similarity with the 54 kDa GTPase subunit of the Signal Recognition Particle (SRP) (TC# 3.A.5).